KLF4-dependent miRs cooperatively promote RAS-ERK pathway activity by cotargeting of pathway inhibitors
MicroRNAs 206 and 21 Cooperate To Promote RAS–Extracellular Signal-Regulated Kinase Signaling by Suppressing the Translation of RASA1 and SPRED1. Sriganesh B. Sharma, et al. Mol Cell Biol. 2014 Nov;34(22):4143-4164. PMC4248710, F13

KLF4-dependent miRs cooperatively promote RAS-ERK pathway activity by cotargeting of pathway inhibitors. The schematic shows the organization of the RAS-ERK pathway. miR-206/21-cotargeted repressors of RAS-ERK signaling are shown in blue ovals. The GAP protein NF1 is indicated as a likely catalytic partner of SPRED1 ().

Automatic matches of the figure's words to Homo sapiens gene names (unchecked): SPRY1, GRB2, SPRED1, NF1, RASA1
